Data on one enzyme class from the literature (BRENDA)
Reaction: high affinity for aromatic (Phe and Tyr) and hydrophobic amino acids (mainly Leu) in P1 position, specificity for aromatic moieties in P1' position

Substrates and products:
- oxidized insulin B-chain + H2O -> oxidized insulin B-chain peptide fragments (high affinity for aromatic (Phe and Tyr) and hydrophobic amino acids (mainly Leu) in P1 position, specificity for aromatic moieties in P1' position); Pyrococcus abyssi, Pyrococcus abyssi st 549 [Dib 1998]
- succinyl-Ala-Ala-Pro-Leu-4-nitroanilide + H2O -> succinyl-Ala-Ala-Pro-Leu + 4-nitroaniline (protease specificity in the P1 position is tested on a wide range of peptidyl-4-nitroanilide substrates. Only the succinyl-Ala-Ala-Pro-Leu-p-nitroanilide and the succinyl-Ala-Ala-Pro-Phe-p-nitroanilide are hydrolyzed); Pyrococcus abyssi, Pyrococcus abyssi st 549 [Dib 1998]
- succinyl-Ala-Ala-Pro-Phe-4-nitroanilide + H2O -> succinyl-Ala-Ala-Pro-Phe + 4-nitroaniline (protease specificity in the P1 position is tested on a wide range of peptidyl-4-nitroanilide substrates. Only the succinyl-Ala-Ala-Pro-Leu-p-nitroanilide and the succinyl-Ala-Ala-Pro-Phe-p-nitroanilide are hydrolyzed); Pyrococcus abyssi, Pyrococcus abyssi st 549 [Dib 1998]

Inhibitors (-):
- 4-(2-aminoethyl)-benzenesulfonyl fluoride (90% inhibition); Pyrococcus abyssi [Dib 1998]
- Ca2+ (0.01-0.1 M: 50-60% decrease in activity); Pyrococcus abyssi [Dib 1998]
- KCl (0.2-0.45 M: no effect. 0.1 M: 30-40% decrease in activity); Pyrococcus abyssi [Dib 1998]
- Mg2+ (0.01-0.1 M: 50-60% decrease in activity); Pyrococcus abyssi [Dib 1998]
- NaCl (0.2-0.45 M: no effect. 0.1 M: 30-40% decrease in activity); Pyrococcus abyssi [Dib 1998]
- phenylmethylsulfonyl fluoride (80% ihibition); Pyrococcus abyssi [Dib 1998]
- Soybean trypsin inhibitor (100% inhibition); Pyrococcus abyssi [Dib 1998]
- Urea; Pyrococcus abyssi [Dib 1998]

Subunits:
- oligomer (x * 18800, PfPI protease has a monomeric form of 18800 Da oligomerising into a form of 200000 Da. The monomer and dimer are proteolyticaly inactive, SDS-PAGE); Pyrococcus abyssi [Dib 1998]

Molecular weight:
- 18800 Da (x * 18800, PfPI protease has a monomeric form of 18800 Da oligomerising into a form of 200000 Da. The monomer and dimer are proteolyticaly inactive, SDS-PAGE); Pyrococcus abyssi [Dib 1998]

pH optimum:
- 9; Pyrococcus abyssi [Dib 1998]

pH range:
- 7-11 (pH 7.0: about 40% of maximal activity, pH 11.0: about 40% of maximal activity); Pyrococcus abyssi [Dib 1998]

Temperature optimum:
- 95 °C; Pyrococcus abyssi [Dib 1998]

Temperature range:
- 60-95 °C (60°C: about 40% of maximal activity, 95°C: maximal activity); Pyrococcus abyssi [Dib 1998]

Thermal stability:
- 100 °C (t1/2: 165 min); Pyrococcus abyssi [Dib 1998]
- 105 °C (t1/2: 29 min); Pyrococcus abyssi [Dib 1998]
- 110 °C (t1/2: 7.3 min); Pyrococcus abyssi [Dib 1998]
- 115 °C (t1/2: 2.2 min); Pyrococcus abyssi [Dib 1998]

Stability:
- the enzyme is inactivated instantly in the presence of SDS; Pyrococcus abyssi [Dib 1998]

Enzyme: EC 3.4.21.B54: Pyrococcus abyssi serine endopeptidase.
Class: Hydrolases > Acting on peptide bonds (peptidases) > Serine endopeptidases
Protein:
- Pyrococcus abyssi, Pyrococcus abyssi st 549 [Dib 1998]

References:
[Dib 1998] Dib, R.; Chobert, J.M.; Dalgalarrondo, M.; Barbier, G.; Haertle, T. Purification, molecular properties and specificity of a thermoactive and thermostable proteinase from Pyrococcus abyssi, strain st 549, hyperthermophilic archaea from deep-sea hydrothermal ecosystem (1998), FEBS Lett., 431, 279-284.